Pathway figure: Model for the role of SQSTM1 in regulating the integrity of the Keap1-Nrf2 cell defense pathway
Paper: Physical and Functional Interaction of Sequestosome 1 with Keap1 Regulates the Keap1-Nrf2 Cell Defense Pathway. Ian M. Copple, et al. J Biol Chem. 2010 May 28;285(22):16782-16788. PMC2878012, F5
Candidate Homo sapiens genes, from OCR of the figure and alias matching: KEAP1, CUL3, SQSTM1
Candidate Mus musculus genes, from OCR of the figure and alias matching: Keap1, Cul3, Sqstm1, 106821731

Caption: Model for the role of SQSTM1 in regulating the integrity of the Keap1-Nrf2 cell defense pathway. This study has demonstrated that SQSTM1 associates with Keap1 in cells and contributes to the integrity of the Keap1-Nrf2 pathway by regulating the basal levels of Keap1 and Nrf2. Recent work has demonstrated increased levels of Keap1 in autophagy-deficient cells (). SQSTM1 expression is itself up-regulated in an Nrf2-dependent manner under conditions of chemical/oxidative stress (, ), suggesting that SQSTM1 forms part of a regulatory feedback loop in the Keap1-Nrf2 pathway. Under conditions of Nrf2 activation, the elevated expression of SQSTM1 may enable the targeting of Keap1 for degradation via autophagy, which in turn may (i) further contribute to the activation of Nrf2 and/or (ii) represent a means by which modified/inactivated Keap1 is removed/recycled to restore homeostasis in the pathway. ARE/EpRE, antioxidant response element/electrophile response element.
